Pathway figure: NAD+ -regulated isoform switching of EVA1C redirects protein quality control from proteasomal to autophagic degradation in tauopathy
Paper: NAD+ restores proteostasis through splicing-dependent autophagy. Ruixue Ai, et al. Autophagy. 2025 Dec 29;22(2). PMC12834158, F1
Automatic matches of the figure's words to Homo sapiens gene names (unchecked): EVA1C, BAG3, BAG1, SQSTM1, MICE
Automatic matches of the figure's words to Mus musculus gene names (unchecked): Eva1c, Bag3, Bag1, Sqstm1

Caption: NAD+ -regulated isoform switching of EVA1C redirects protein quality control from proteasomal to autophagic degradation in tauopathy. Under pathological MAPTP301L/Tau (P301L) conditions, Eva1c pre-mRNA is predominantly spliced into its short isoform, which preferentially binds HSPA/HSP70 to promote proteasomal degradation of polyubiquitinated proteins, maintaining basal protein quality control. NAD+ elevation, however, shifts Eva1c splicing toward the long isoform through alternative RNA splicing. The long EVA1C preferentially associates with BAG1, thereby switching the degradation pathway from the proteasome to selective macroautophagy, i.e., chaperone-assisted selective autophagy/CASA. This NAD+ -dependent isoform conversion provides a mechanistic link between metabolic state and proteostasis, suggesting that boosting NAD+ remodels cellular clearance capacity by rewiring the HSPA/HSP70-BAG chaperone network toward autophagic MAPT/tau elimination
